Biosynthetic pathway of ginsenosides according to []
Abscisic Acid Regulates the 3-Hydroxy-3-methylglutaryl CoA Reductase Gene Promoter and Ginsenoside Production in Panax quinquefolium Hairy Root Cultures. Ewa Kochan, et al. Int J Mol Sci. 2019 Mar;20(6):1310. PMC6471273, Figure 1

Biosynthetic pathway of ginsenosides according to []. AACT—acetyl-CoA acetyltransferase; HMGS—HMG-CoA synthase; HMGR—HMG-CoA reductase; MVA—mevalonate; MVK—mevalonate kinase; MVAP—mevalonate phosphate; PMK—phosphomevalonate kinase; MVAPP—mevalonate diphosphate; MDD—mevalonate-5-diphosphate decarboxylase; IDI—isopentenyl diphosphate isomerase; IPP—isopentenyl diphosphate, DMAPP—dimethylallyl diphosphate, GPS—geranyl diphosphate synthase; GPP geranyl diphosphate, FPS—farnesyl diphosphate synthase; FPP—farnesyl diphosphate, SS—squalene synthase; SE—squalene epoxidase, GGPPS—geranylgeranyl diphosphate synthase; GGPP—geranylgeranyl diphosphate; DDS—dammarenediol synthase; P450—cytochrome P450; GT—glycosyltransferase; UGT—UDP-glycosyltransferase, β-AS—beta-amyrin synthase; CAS—cycloartenol synthase; LS—lanosterol synthase; LUS—lupeol synthase. Solid red-frame means the reaction catalyzed by HMGR enzyme; Dotted red-frame—putative late steps of ginsenoside biosynthesis; dotted arrow—putative reaction steps leading to individual ginsenosides and phytosterol, solid arrows—well recognized reaction steps in ginsenoside biosynthesis pathway.

Possible Homo sapiens genes, matched automatically to the figure's text: MVK, KLHL27, BAS, RB1
